Equation: (5S,6S)-6-amino-5-hydroxycyclohexa-1,3-diene-1-carboxyate = (1R,6S)-6-amino-5-oxocyclohex-2-ene-1-carboxylate
Left side:
- (5S,6S)-6-amino-5-hydroxycyclohexa-1,3-diene-1-carboxyate [(2S,3S)-2,3-dihydro-3-hydroxyanthranilic acid zwitterion]: CHEBI:60849; formula C7H9NO3, charge 0; SMILES [NH3+][C@H]1C(C(=O)[O-])=CC=C[C@@H]1O
Right side:
- (1R,6S)-6-amino-5-oxocyclohex-2-ene-1-carboxylate [(1R,6S)-6-ammonio-5-oxocyclohex-2-ene-1-carboxylate]: CHEBI:60862; formula C7H9NO3, charge 0; SMILES [NH3+][C@@H]1C(=O)CC=C[C@H]1C(=O)[O-]
Reaction SMILES (left to right): [NH3+][C@H]1C(C(=O)[O-])=CC=C[C@@H]1O>>[NH3+][C@@H]1C(=O)CC=C[C@H]1C(=O)[O-]
Status: approved, chemically balanced.

Enzymes curated in Swiss-Prot (3 proteins, 3 organisms):
- Pseudomonas fluorescens: phzF (Q51792; experimental; PMID:15449932, PMID:15545603, PMID:19053436)
- Pseudomonas aeruginosa (strain ATCC 15692 / DSM 22644 / CIP 104116 / JCM 14847 / LMG 12228 / 1C / PRS 101 / PAO1): phzF1 (O69754; by similarity)
- Pseudomonas chlororaphis (Pseudomonas aureofaciens): phzF (Q51520; by similarity)

Literature: PMID:15449932, PMID:19053436, PMID:15545603

Enzyme classification: EC 5.3.3.17, trans-2,3-dihydro-3-hydroxyanthranilate isomerase
Gene Ontology function: GO:0102943 trans-2,3-dihydro-3-hydroxy-anthranilate isomerase activity
Cross-references: MetaCyc RXN-9031; KEGG R09707
Rhea entry RHEA:28182.
